One subsystem of OptFlux repository model iNF518, a genome-scale metabolic model of Lactococcus lactis: 3 reactions and 3 genes.

1. 2 dehydro 3 deoxy phosphogluconate aldolase, EC 4.1.2.14, 4.1.2.55
   2 Dehydro 3 deoxy D gluconate 6 phosphate → Glyceraldehyde 3 phosphate + Pyruvate  (cytoplasm)
   Genes: llmg_0864

2. D mannonate hydrolyase, EC 4.2.1.8
   D_Mannonate → 2 Dehydro 3 deoxy D gluconate + H2O  (cytoplasm)
   Genes: llmg_0859

3. dTDP 4 dehydrorhamnose reductase, EC 1.1.1.133
   dTDP 6 deoxy L mannose + NADP+ ⇌ dTDP 4 dehydro 6 deoxy L mannose + H + Nicotinamide adenine dinucleotide phosphate reduced  (cytoplasm)
   Genes: llmg_0210

Genes: llmg_0864, llmg_0859, llmg_0210

Subsystem: Carbohydrate Metabolism